Reaction: diphosphate + AMP + L-Tyrosyl-[pcp] = ATP + L-tyrosine
Not balanced or not checked.
Compounds:
- diphosphate (MNXM11; chebi:33019), HO7P2, charge -3, SMILES [H]OP(=O)([O-])OP(=O)([O-])[O-]
- AMP (MNXM728294; chebi:456215), C10H12N5O7P, charge -2, SMILES NC1=NC=NC2=C1N=CN2[C@@H]1O[C@H](COP(=O)([O-])[O-])[C@@H](O)[C@H]1O
- L-Tyrosyl-[pcp] (MNXM7488; chebi:31758), C9H10NO2S*, charge 0, SMILES [*]SC(=O)[C@@H](N)CC1=CC=C(O)C=C1
- ATP (MNXM3; chebi:30616), C10H12N5O13P3, charge -4, SMILES NC1=NC=NC2=C1N=CN2[C@@H]1O[C@H](COP(=O)([O-])OP(=O)([O-])OP(=O)([O-])[O-])[C@@H](O)[C@H]1O
- L-tyrosine (MNXM76; chebi:58315), C9H11NO3, charge 0, SMILES [NH3+][C@@H](CC1=CC=C(O)C=C1)C(=O)[O-]

The same reaction in each source database:
- ModelSEED: ATP + L-Tyrosine = PPi + AMP + L-Tyrosyl-[pcp]

Names: R06751

Source identifiers: ModelSEED rxn07154
MetaNetX MNXR135524
